A compound

Properties:
* Formula: C13H10O3
* Exact mass: 214.063
* Mol weight: 214.2167

Classification:
* Carcinogens > Group 3: Not classifiable as to its carcinogenicity to humans > Compounds

This compound is 4,5'-Dimethylangelicin.
KEGG compound C19405

Cross-references:
* CAS: 4063-41-6
* PubChem: 124490077
* ChEBI: 82453
* ChEMBL: CHEMBL50703
